Reaction: L-asparagine (MNXM1107821) [side 1] + ATP (MNXM3) [side 2] + tRNA (MNXM91319) [side 2] = diphosphate (MNXM11) [side 2] + AMP (MNXM728294) [side 2] + Asn-tRNA(Asn) (MNXM741178) [side 2]
Not balanced or not checked. Transport between compartments.
Compounds:
- L-asparagine (MNXM1107821; chebi:58048), C4H8N2O3, charge 0, SMILES NC(=O)C[C@H]([NH3+])C(=O)[O-]
- ATP (MNXM3; chebi:30616), C10H12N5O13P3, charge -4, SMILES NC1=NC=NC2=C1N=CN2[C@@H]1O[C@H](COP(=O)([O-])OP(=O)([O-])OP(=O)([O-])[O-])[C@@H](O)[C@H]1O
- tRNA (MNXM91319; keggC:C00066), C15H25O16P2*3, charge 0, SMILES [*][C@@H]1O[C@H](COP(=O)(O)O[C@H]2[C@@H](O)[C@H]([*])O[C@@H]2COP(=O)(O)O[C@H]2[C@@H](O)[C@H]([*])O[C@@H]2CO)[C@@H](O)[C@H]1O
- diphosphate (MNXM11; chebi:33019), HO7P2, charge -3, SMILES [H]OP(=O)([O-])OP(=O)([O-])[O-]
- AMP (MNXM728294; chebi:456215), C10H12N5O7P, charge -2, SMILES NC1=NC=NC2=C1N=CN2[C@@H]1O[C@H](COP(=O)([O-])[O-])[C@@H](O)[C@H]1O
- Asn-tRNA(Asn) (MNXM741178; seedM:cpd12313)

The same reaction in each source database:
- ModelSEED: ATP [inside] + L-Asparagine [outside] + tRNA [inside] = PPi [inside] + AMP [inside] + 2 H+ [inside] + Asn-tRNA(Asn) [inside]

Names: Asparaginyl-tRNA synthetase, mitochondrial; Asparaginyl-tRNA synthetase; YCR024C

Source identifiers: ModelSEED rxn13173
MetaNetX MNXR137404
